Organism: Homo sapiens
Category: Drug Action

Summary:
Caspofungin is an echinocandin antifungal drug used to treat a variety of fungal infections. It is known as the brand Cancidas. It is used for the treatment of esophageal candidiasis and invasive aspergillosis in patients who are refractory to or intolerant of other therapies.It works by inhibiting cell wall synthesis. Caspofungin inhibits glucan synthase, an enzyme present in fungal, but not mammalian cells. This prevents the synthesis of 1,3-β-D-glucan, an essential component of the fungal cell wall, which ultimately leads to osmotic instability and cell death.

Proteins:
ABC transporter

Genes in the diagram:
CDR20291_0805, fksA

Compounds and other labels in the diagram:
1,3-β-D-Glucan; ABC Transporter; Caspofungin; Hydrogen Ion; Protein

References:
PMID 19724014, PMID 16207161, PMID 16162025, PMID 16960253, PMID 16990627, PMID 29126136

Pathway: Caspofungin Action Pathway (PW127407)